Scd4 (MGI:MGI:2670997)
GO-CAM causal activity model. Organism: Mus musculus.

Annotated activities:
- Scd4 acts causally upstream of or within fatty acid biosynthetic process [direct assay: PMID 12815040]
- Scd4 acts causally upstream of or within monounsaturated fatty acid biosynthetic process [direct assay: PMID 16443825]
- Scd4 has palmitoyl-CoA 9-desaturase activity [direct assay: PMID 16443825]
- Scd4 has stearoyl-CoA 9-desaturase activity [direct assay: PMID 16443825]